# The Vitamin K Epoxide Reductase (VKER) Family (TC 9.B.265)

Transporter Classification Database family. Class 9: Incompletely Characterized Transport Systems; subclass 9.B: Putative transport proteins.

The Vitamin K Epoxide Reductase (VKER) Family

The members of this family are between about 140 aas and about 600 aas in length. They have 4, 5 or 6 TMSs which for the small proteins encompase the whole protein, but for the larger proteins are always N-terminal. They all show sequence similarity in their transmembrane domain, not in their C-terminal hydrophilic domains which are often very different in sequence. Some have a C-terminal reductase domain and have been assigned to the bacterial VKER Family. Many clearly do not function in this capacity. There is no evidence that they function in transport.